Complex: Neuronal nicotinic acetylcholine receptor complex, alpha3-beta4
Organism: Gallus gallus
Complex Portal accession: CPX-206
Also called: neuronal nicotinic acetylcholine-gated receptor-channel complex; neuronal nicotinic cholinergic receptor complex; neuronal acetylcholine receptor; alpha3-beta4; neuronal nicotinic acetylcholine-gated ion channel complex; neuronal nicotinic acetylcholine-gated cation channel complex; neuronal nicotinic acetylcholine-gated receptor complex; ionotropic acetylcholine receptor complex
Assembly: Heteropentamer

A ligand-gated ion channel receptor complex that is sensitive to endogenous achetylcholine and exogenous nicotinic agents. Ligand binding causes a conformational change of the receptor resulting in the formation of a pore that is permeable to Na+ and/or Ca2+ (inward) and K+ (outward) thereby depolarising the neuron. Mediates fast, short-lived synaptic transmission of neurotransmitters. Found in the central nervous systems brain (cerebellum, habenula, pineal gland, trigeminal nerve, vagus nerve), the peripheral nervous system (autonomic ganglia, ciliary ganglia) and non-neural tissues (adrenal medulla). Upregulated by pro-inflammatory cytokines, like TNF-alpha.

Properties: Pentamer with stoichiometry 2:3, possibly also 3:2. The alpha subunit always supplies the ‘plus’-side of the ligand binding interface and determines ligand affinity whilst any subunit can supply the ‘minus’-binding side which determines ligand selectivity. At least two ligand binding sides are present. Each subunit has four transmembrane domains and the transmembrane domains 2 line the channel influencing channel conductance and ion selectivity. Signal sequences guide cotranslational assembly in the ER membrane. Palmitoylation of cysteine residues during assembly influence cell-specific expression on the plasma membrane. N-linked, NH2-terminal glycosylation is required for insertion into the plasma membrane. Phosphorylation of the cytoplasmic loop regulates assembly, expression and function. MW ~290 kD for pentamer.

Gene Ontology: acetylcholine-gated cation channel activity (GO:0022848); membrane depolarization (GO:0051899); nicotinic acetylcholine-gated receptor-channel complex (GO:0005892); acetylcholine binding (GO:0042166)

Components:
- CHRNA3 processed chain (Neuronal acetylcholine receptor subunit alpha-3, UniProt P09481-PRO_0000000349)
- CHRNB4 processed chain (Neuronal acetylcholine receptor subunit beta-4 (Fragment), UniProt P26153-PRO_0000000392)

Ligands: acetylcholine (CHEBI:15355); nicotine (CHEBI:18723)
Evidence: physical interaction evidence used in manual assertion (ECO:0000353); intact:EBI-10686174
References: PMID 10353988, PMID 25460185, PMID 10908297, PMID 19481063, PMID 19126755